Reaction: 2-3-dihydroxybenzoylserine trimer-Fe-III (MNXM146250) = Fe-enterobactin (MNXM730707) + H2O (WATER)
Not balanced or not checked.
Compounds:
- 2-3-dihydroxybenzoylserine trimer-Fe-III (MNXM146250; biggM:fe3dhbzs3)
- Fe-enterobactin (MNXM730707; biggM:feenter), C30H21FeN3O15, charge -3, SMILES O=C1N[C@H]2COC(=O)[C@@H]3COC(=O)[C@H](COC2=O)NC(=O)C2=C4O[Fe-3]56(OC7=CC=CC1=C7O5)(OC1=CC=CC(=C1O6)C(=O)N3)OC4=CC=C2
- H2O (WATER; mnx:WATER), H2O, charge 0, SMILES [H]O[H]

The same reaction in each source database:
- BiGG: 2-3-dihydroxybenzoylserine trimer-Fe-III = Fe-enterobactin + H2O H2O

Names: Enterochelin Esterase (Fe containing)

Source identifiers: BiGG FEENTERES
MetaNetX MNXR157448
